GPANK1 (G patch domain and ankyrin repeats 1)
Signalling relations curated in SPIKE. Organism: Homo sapiens.

- Interacts with: IFITM1 (Y2H) [PMID 14667819]; TMEM222 (Y2H) [PMID 14667819]; CCDC85B (Y2H) [PMID 16189514]; GRB2 (Y2H) [PMID 18624398]; ND4L (Y2H) [PMID 14667819]; HM13 (Y2H) [PMID 14667819]; DNAJC1 (Y2H) [PMID 14667819]; GPRC5C (Y2H) [PMID 14667819]; CSPG4 (Y2H) [PMID 14667819]; UPF1 (Y2H) [PMID 15231747]; RTN3 (Y2H) [PMID 14667819]